DTX3 (deltex homolog 3 (Drosophila))
Signalling relations curated in SPIKE. Organism: Homo sapiens.

Interacts with: UBE2L6 (Y2H) [PMID 19549727]; UBE2D4 (Y2H) [PMID 19549727]; UEVLD (Y2H) [PMID 19549727]; UBE2E3 (Y2H) [PMID 19549727]; UBE2V1 (Y2H) [PMID 19549727]; UBE2L3 (Y2H) [PMID 19549727]; UBE2E1 (Y2H) [PMID 19549727]; UBE2D3 (Y2H) [PMID 19549727]; UBE2D2 (Y2H) [PMID 19549727]; UBE2D1 (Y2H) [PMID 19549727]